A KEGG reference pathway (all organisms)

## Reaction sequence 1
1. sn-Glycerol 3-phosphate => 1-Acyl-sn-glycerol 3-phosphate. Reaction R00851: sn-Glycerol 3-phosphate + Acyl-CoA <=> 1-Acyl-sn-glycerol 3-phosphate + CoA [EC 2.3.1.15]. Catalysed by glycerol-3-phosphate O-acyltransferase 1/2 (GPAT1_2, K00629); glycerol-3-phosphate O-acyltransferase (ATS1, K00630); glycerol-3-phosphate O-acyltransferase (plsB, K00631); glycerol-3-phosphate O-acyltransferase 3/4 (GPAT3_4, AGPAT9, K13506); glycerol-3-phosphate O-acyltransferase / dihydroxyacetone phosphate acyltransferase (GAT, K13507); glycerol-3-phosphate acyltransferase (GPAT, K13508). Genes: human 128966744, GPAT2, GPAM, GPAT4, GPAT3; budding yeast SCT1, GPT2; Arabidopsis ATS1, GPAT9, GPAT4, GPAT2, GPAT1, GPAT6, GPAT5, GPAT8, GPAT3, GPAT7; E. coli plsB.
2. 1-Acyl-sn-glycerol 3-phosphate => Phosphatidate. Reaction R02241: Phosphatidate + CoA <=> 1-Acyl-sn-glycerol 3-phosphate + Acyl-CoA [EC 2.3.1.51]. Catalysed by 1-acyl-sn-glycerol-3-phosphate acyltransferase (plsC, K00655); lysophosphatidate acyltransferase (AGPAT1_2, K13509); lysocardiolipin and lysophospholipid acyltransferase (LCLAT1, AGPAT8, K13513); lysophospholipid acyltransferase 1/2 (MBOAT1_2, K13517); lysophospholipid acyltransferase (LPT1, ALE1, K13519); lysophosphatidic acid acyltransferase / lysophosphatidylinositol acyltransferase (AGPAT3_4, K13523); TAG lipase / steryl ester hydrolase / phospholipase A2 / LPA acyltransferase (TGL4, K14674); lysophosphatidiate acyltransferase (AGPAT5, K19007); 1-acylglycerol-3-phosphate O-acyltransferase (LOA1, K22831). Genes: human AGPAT1, AGPAT2, LCLAT1, MBOAT2, MBOAT1, AGPAT3, AGPAT4, AGPAT5; budding yeast SLC1, ALE1, TGL4, TGL5, LOA1; Arabidopsis ATS2, LPAT4, LPAT5, LPLAT1, LPLAT2, LPAT3, LPAT2, SDP1-LIKE, SDP1; E. coli plsC.
3. Phosphatidate => 1,2-Diacyl-sn-glycerol. Reaction R02239: Phosphatidate + H2O <=> 1,2-Diacyl-sn-glycerol + Orthophosphate [EC 3.1.3.4, 3.1.3.81]. Catalysed by phospholipid phosphatase (PLPP1_2_3, K01080); phosphatidate phosphatase LPIN (LPIN, K15728); diacylglycerol diphosphate phosphatase / phosphatidate phosphatase (DPP1, DPPL, K18693). Genes: human PLPP1, PLPP2, PLPP3, LPIN1, LPIN3, LPIN2, PLPP4, PLPP5; budding yeast PAH1, DPP1, LPP1; Arabidopsis PAH1, PAH2, LPP2, PAP1, LPP3, LPP4.
4. 1,2-Diacyl-sn-glycerol => Triacylglycerol. Reaction R02251: Triacylglycerol + CoA <=> 1,2-Diacyl-sn-glycerol + Acyl-CoA [EC 2.3.1.20]. Catalysed by wax synthase / diacylglycerol O-acyltransferase (tgs, wax-dgat, K00635); diacylglycerol O-acyltransferase 1 (DGAT1, K11155); diacylglycerol O-acyltransferase 2 (DGAT2, K11160); 2-acylglycerol O-acyltransferase 3 (MOGAT3, MGAT3, K14456); diacylglycerol O-acyltransferase / trehalose O-mycolyltransferase / mycolyltransferase Ag85 (fbp, K18851); diacylglycerol O-acyltransferase 2, plant (DGAT2, K22848); diacylglycerol O-acyltransferase 3, plant (DGAT3, K22849); diacylglycerol/phytol O-acyltransferase (PES, K27538); diacylglycerol/phytol O-acyltransferase (K27539). Genes: human DGAT1, DGAT2, MOGAT3; Arabidopsis TAG1, DGAT2, DGAT3, PES1, AT3G02030, AT3G26820, PES2, AT5G41120, AT5G41130.

## Reaction sequence 2
1. Triacylglycerol => 1,2-Diacyl-sn-glycerol. Reaction R02250: Triacylglycerol + H2O <=> 1,2-Diacyl-sn-glycerol + Fatty acid [EC 3.1.1.3]. Catalysed by triacylglycerol lipase (lip, TGL2, K01046); bile salt-stimulated lipase (CEL, K12298); patatin-like phospholipase domain-containing protein 3 (PNPLA3, K13534); pancreatic triacylglycerol lipase (PNLIP, PL, K14073); pancreatic lipase-related protein 1 (PNLIPRP1, PLRP1, K14074); pancreatic lipase-related protein 2 (PNLIPRP2, PLRP2, K14075); pancreatic lipase-related protein 3 (PNLIPRP3, PLRP3, K14076); gastric triacylglycerol lipase (LIPF, K14452); TAG lipase / steryl ester hydrolase / phospholipase A2 / LPA acyltransferase (TGL4, K14674); TAG lipase / lysophosphatidylethanolamine acyltransferase (TGL3, K14675); patatin-like phospholipase domain-containing protein 2 (PNPLA2, ATGL, K16816); lipase ATG15 (ATG15, AUT5, K17900); hepatic triacylglycerol lipase (LIPC, K22283); endothelial lipase (LIPG, K22284). Genes: human LIPC, LIPG, CEL, PNPLA3, PNLIP, PNLIPRP1, PNLIPRP2, PNLIPRP3, LIPF, PNPLA2; budding yeast TGL2, TGL4, TGL5, TGL3, ATG15; Arabidopsis SDP1-LIKE, SDP1.
2. 1,2-Diacyl-sn-glycerol => 1-Acylglycerol. Reaction R02687: 1,2-Diacyl-sn-glycerol + H2O <=> 1-Acylglycerol + Fatty acid [EC 3.1.1.3]. Catalysed by triacylglycerol lipase (lip, TGL2, K01046); bile salt-stimulated lipase (CEL, K12298); patatin-like phospholipase domain-containing protein 3 (PNPLA3, K13534); pancreatic triacylglycerol lipase (PNLIP, PL, K14073); pancreatic lipase-related protein 1 (PNLIPRP1, PLRP1, K14074); pancreatic lipase-related protein 2 (PNLIPRP2, PLRP2, K14075); pancreatic lipase-related protein 3 (PNLIPRP3, PLRP3, K14076); gastric triacylglycerol lipase (LIPF, K14452); TAG lipase / steryl ester hydrolase / phospholipase A2 / LPA acyltransferase (TGL4, K14674); TAG lipase / lysophosphatidylethanolamine acyltransferase (TGL3, K14675); patatin-like phospholipase domain-containing protein 2 (PNPLA2, ATGL, K16816); lipase ATG15 (ATG15, AUT5, K17900); hepatic triacylglycerol lipase (LIPC, K22283); endothelial lipase (LIPG, K22284). Genes: human LIPC, LIPG, CEL, PNPLA3, PNLIP, PNLIPRP1, PNLIPRP2, PNLIPRP3, LIPF, PNPLA2; budding yeast TGL2, TGL4, TGL5, TGL3, ATG15; Arabidopsis SDP1-LIKE, SDP1.
3. 1-Acylglycerol => Glycerol. Reaction R01351: 1-Acylglycerol + H2O <=> Glycerol + Fatty acid [EC 3.1.1.23]. Catalysed by acylglycerol lipase (MGLL, K01054); abhydrolase domain-containing protein 16A (ABHD16A, K25824); acylglycerol lipase (MGL2, K28801). Genes: human MGLL, ABHD16A; budding yeast YJU3; Arabidopsis AT1G11090, AT1G18360, AT1G73480.

## Reaction sequence 3
1. D-Glucose 1-phosphate => UDP-glucose. Reaction R00289: UTP + D-Glucose 1-phosphate <=> Diphosphate + UDP-glucose [EC 2.7.7.64, 2.7.7.9]. Catalysed by UTP---glucose-1-phosphate uridylyltransferase (UGP3, K22920); UTP---glucose-1-phosphate uridylyltransferase (cugP, K28660). Genes: Arabidopsis UGP3.
2. UDP-glucose => UDP-6-sulfoquinovose. Reaction R05775: UDP-glucose + Sulfite <=> UDP-6-sulfoquinovose + H2O [EC 3.13.1.1]. Catalysed by UDP-sulfoquinovose synthase (SQD1, sqdB, K06118). Genes: Arabidopsis SQD1.
3. UDP-6-sulfoquinovose + 1,2-Diacyl-sn-glycerol => Sulfoquinovosyldiacylglycerol. Reaction R06867: UDP-6-sulfoquinovose + 1,2-Diacyl-sn-glycerol <=> Sulfoquinovosyldiacylglycerol + UDP. Catalysed by sulfoquinovosyltransferase (SQD2, K06119). Genes: Arabidopsis SQD2.

## Further reactions
  sn-Glycerol 3-phosphate => Glycerol. Reaction R00841: sn-Glycerol 3-phosphate + H2O <=> Glycerol + Orthophosphate [EC 3.1.3.21]. Catalysed by glycerol-1-phosphatase (GPP, K06116); glycerol-1-phosphatase (K06117); (DL)-glycerol-3-phosphatase (GPP, K24189). Genes: budding yeast GPP2, GPP1; Arabidopsis GPP1, GS1.
  Glycerol => sn-Glycerol 3-phosphate. Reaction R00847: ATP + Glycerol <=> ADP + sn-Glycerol 3-phosphate [EC 2.7.1.30]. Catalysed by glycerol kinase (glpK, GK, K00864). Genes: human GK, GK2, GK3; budding yeast GUT1; Arabidopsis NHO1; E. coli glpK.
  Acyl phosphate + sn-Glycerol 3-phosphate => 1-Acyl-sn-glycerol 3-phosphate. Reaction R12241: Acyl phosphate + sn-Glycerol 3-phosphate <=> 1-Acyl-sn-glycerol 3-phosphate + Orthophosphate [EC 2.3.1.275]. Catalysed by acyl phosphate:glycerol-3-phosphate acyltransferase (plsY, K08591). Genes: E. coli plsY.
  1-Acyl-sn-glycerol 3-phosphate => 1-Acylglycerol. Reaction R11527: 1-Acyl-sn-glycerol 3-phosphate + H2O <=> 1-Acylglycerol + Orthophosphate [EC 3.1.3.106, 3.1.3.2]. Catalysed by 2-lysophosphatidate phosphatase (PHM8, K23736); 2-lysophosphatidate phosphatase (NPC3, K23737). Genes: budding yeast PHM8; Arabidopsis NPC3.
  1-Acylglycerol => 1-Acyl-sn-glycerol 3-phosphate. Reaction R02757: ATP + 1-Acylglycerol <=> ADP + 1-Acyl-sn-glycerol 3-phosphate [EC 2.7.1.94]. Catalysed by acylglycerol kinase (AGK, K09881). Genes: human AGK.
  1-Acylglycerol => 1,2-Diacyl-sn-glycerol. Reaction R03755: Acyl-CoA + 1-Acylglycerol <=> CoA + 1,2-Diacyl-sn-glycerol [EC 2.3.1.22]. Catalysed by 2-acylglycerol O-acyltransferase 3 (MOGAT3, MGAT3, K14456); 2-acylglycerol O-acyltransferase 2 (MOGAT2, MGAT2, K14457); 2-acylglycerol O-acyltransferase 1 (MOGAT1, MGAT1, K14458); DGAT1/2-independent enzyme synthesizing storage lipids (TMEM68, DIESL, K29025). Genes: human MOGAT3, MOGAT2, MOGAT1, TMEM68; budding yeast DGA1.
  1,2-Diacyl-sn-glycerol => Phosphatidate. Reaction R02240: ATP + 1,2-Diacyl-sn-glycerol <=> ADP + Phosphatidate [EC 2.7.1.107]. Catalysed by diacylglycerol kinase (ATP) (dgkA, DGK, K00901); diacylglycerol kinase (ATP) (dagK, K07029). Genes: human DGKK, DGKA, DGKB, DGKG, DGKH, DGKQ, DGKZ, DGKE, DGKD, DGKI; Arabidopsis DGK3, DGK5, DGK6, DGK7, DGK1, DGK4, DGK2; E. coli dgkA.
  1,2-Diacyl-sn-glycerol => 3-D-Glucosyl-1,2-diacylglycerol. Reaction R02689: UDP-glucose + 1,2-Diacyl-sn-glycerol <=> UDP + 3-D-Glucosyl-1,2-diacylglycerol [EC 2.4.1.315, 2.4.1.336]. Catalysed by processive 1,2-diacylglycerol beta-glucosyltransferase (ugtP, K03429); 1,2-diacylglycerol 3-beta-glucosyltransferase (mgdA, K19003); processive 1,2-diacylglycerol beta-glycosyltransferase (K19004).
  3-D-Glucosyl-1,2-diacylglycerol => Diglucosyldiacylglycerol. Reaction R04377: 3-D-Glucosyl-1,2-diacylglycerol + UDP-glucose <=> Diglucosyldiacylglycerol + UDP [EC 2.4.1.315]. Catalysed by processive 1,2-diacylglycerol beta-glucosyltransferase (ugtP, K03429); processive 1,2-diacylglycerol beta-glycosyltransferase (K19004).
  Diglucosyldiacylglycerol => Glycerophosphoglycoglycerolipid. Reaction R05081: Phosphatidylglycerol + Diglucosyldiacylglycerol <=> 1,2-Diacyl-sn-glycerol + Glycerophosphoglycoglycerolipid [EC 2.7.8.20]. Catalysed by lipoteichoic acid synthase (ltaS, K19005).
  Reaction R10863: Glycerophosphoglycoglycerolipid <=> Lipoteichoic acid.
  Reaction R11080: 3-D-Glucosyl-1,2-diacylglycerol <=> 1,2-Diacyl-3-beta-D-galactosyl-sn-glycerol [EC 5.1.3.34]. Catalysed by monoglucosyldiacylglycerol epimerase (mgdE, K20024).
  1,2-Diacyl-3-beta-D-galactosyl-sn-glycerol => 1,2-Diacyl-3-[3-(alpha-D-N-acetylneuraminyl)-beta-D-galactosyl]-sn-glycerol. Reaction R03468: CMP-N-acetylneuraminate + 1,2-Diacyl-3-beta-D-galactosyl-sn-glycerol <=> CMP + 1,2-Diacyl-3-[3-(alpha-D-N-acetylneuraminyl)-beta-D-galactosyl]-sn-glycerol [EC 2.4.3.5]. Enzyme: 2.4.99.6 Transferred to.
  1,2-Diacyl-3-beta-D-galactosyl-sn-glycerol => Digalactosyl-diacylglycerol. Reaction R04469: 1,2-Diacyl-3-beta-D-galactosyl-sn-glycerol + UDP-alpha-D-galactose <=> Digalactosyl-diacylglycerol + UDP [EC 2.4.1.241]. Catalysed by digalactosyldiacylglycerol synthase (DGD, K09480). Genes: Arabidopsis DGD1, DGD2.
  Digalactosyl-diacylglycerol => 1,2-Diacyl-3-beta-D-galactosyl-sn-glycerol. Reaction R04470: Digalactosyl-diacylglycerol + H2O <=> 1,2-Diacyl-3-beta-D-galactosyl-sn-glycerol + D-Galactose [EC 3.2.1.22]. Catalysed by alpha-galactosidase (GLA, K01189); alpha-galactosidase (melA, K07406); alpha-galactosidase (galA, rafA, K07407). Genes: human GLA; Arabidopsis AT3G56310, AGAL2, AGAL1; E. coli melA.
  1,2-Diacyl-3-beta-D-galactosyl-sn-glycerol => 3-beta-D-Galactosyl-sn-glycerol. Reaction R04471: 3-beta-D-Galactosyl-sn-glycerol + 2 Fatty acid <=> 1,2-Diacyl-3-beta-D-galactosyl-sn-glycerol + 2 H2O [EC 3.1.1.26]. Enzyme: galactolipase.
  1,2-Diacyl-3-beta-D-galactosyl-sn-glycerol => 1,2-Diacyl-3-O-[beta-D-galactosyl-(1->6)-beta-D-galactosyl]-sn-glycerol. Reaction R04472: 2 1,2-Diacyl-3-beta-D-galactosyl-sn-glycerol <=> 1,2-Diacyl-3-O-[beta-D-galactosyl-(1->6)-beta-D-galactosyl]-sn-glycerol + 1,2-Diacyl-sn-glycerol [EC 2.4.1.184]. Catalysed by galactolipid galactosyltransferase (SFR2, K21362). Genes: Arabidopsis SFR2.
  1,2-Diacyl-3-beta-D-galactosyl-sn-glycerol => 2-Acyl-3-O-(beta-D-galactosyl)-sn-glycerol + Acyl1-monogalactosyl-diacylglycerol. Reaction R04474: 2 1,2-Diacyl-3-beta-D-galactosyl-sn-glycerol <=> 2-Acyl-3-O-(beta-D-galactosyl)-sn-glycerol + Acyl1-monogalactosyl-diacylglycerol [EC 2.3.1.134]. Enzyme: galactolipid O-acyltransferase.
  2-Acyl-3-O-(beta-D-galactosyl)-sn-glycerol => 1,2-Diacyl-3-beta-D-galactosyl-sn-glycerol. Reaction R04473: Acyl-[acyl-carrier protein] + 2-Acyl-3-O-(beta-D-galactosyl)-sn-glycerol <=> Acyl-carrier protein + 1,2-Diacyl-3-beta-D-galactosyl-sn-glycerol [EC 2.3.1.141]. Enzyme: galactosylacylglycerol O-acyltransferase.
  1,2-Diacyl-sn-glycerol => 1,2-Diacyl-3-beta-D-galactosyl-sn-glycerol. Reaction R02691: UDP-alpha-D-galactose + 1,2-Diacyl-sn-glycerol <=> UDP + 1,2-Diacyl-3-beta-D-galactosyl-sn-glycerol [EC 2.4.1.46]. Catalysed by 1,2-diacylglycerol 3-beta-galactosyltransferase (MGD, K03715). Genes: Arabidopsis MGDC, MGD1, MGD2.
  1,2-Diacyl-sn-glycerol => Triacylglycerol. Reaction R05333: Phospholipid + 1,2-Diacyl-sn-glycerol <=> Lysophospholipid + Triacylglycerol [EC 2.3.1.158]. Catalysed by phospholipid:diacylglycerol acyltransferase (K00679). Genes: budding yeast LRO1; Arabidopsis AT3G44830, PDAT.
  Triacylglycerol => Fatty acid + 1,2-Diacyl-sn-glycerol. Reaction R01350: Glycerol + Fatty acid <=> Triacylglycerol [EC 3.1.1.34]. Catalysed by lipoprotein lipase (LPL, K01059). Genes: human LPL.
  1,2-Diacyl-sn-glycerol => 1,2-Diacyl-3-alpha-D-glucosyl-sn-glycerol. Reaction R10850: UDP-glucose + 1,2-Diacyl-sn-glycerol <=> UDP + 1,2-Diacyl-3-alpha-D-glucosyl-sn-glycerol [EC 2.4.1.337]. Catalysed by 1,2-diacylglycerol 3-alpha-glucosyltransferase (mgs, bgsB, K19002); 1,2-diacylglycerol 3-alpha-glucosyltransferase/glucuronosyltransferase (K27597).
  1,2-Diacyl-3-alpha-D-glucosyl-sn-glycerol => alpha-Kojibiosyldiacylglycerol. Reaction R05164: UDP-glucose + 1,2-Diacyl-3-alpha-D-glucosyl-sn-glycerol <=> UDP + alpha-Kojibiosyldiacylglycerol [EC 2.4.1.208]. Catalysed by 1,2-diacylglycerol-3-alpha-glucose alpha-1,2-glucosyltransferase (dgs, bgsA, K13677).
  alpha-Kojibiosyldiacylglycerol => Glycerophosphoglycoglycerolipid. Reaction R10849: Phosphatidylglycerol + alpha-Kojibiosyldiacylglycerol <=> 1,2-Diacyl-sn-glycerol + Glycerophosphoglycoglycerolipid [EC 2.7.8.20]. Catalysed by lipoteichoic acid synthase (ltaS, K19005).
  Reaction R10864: Glycerophosphoglycoglycerolipid <=> Lipoteichoic acid.
  1-Acylglycerol => 1,2-Diacyl-sn-glycerol. Reaction R03756: 2,3-Dehydroacyl-CoA + 1-Acylglycerol <=> CoA + 1,2-Diacyl-sn-glycerol [EC 2.3.1.22]. Catalysed by 2-acylglycerol O-acyltransferase 3 (MOGAT3, MGAT3, K14456); 2-acylglycerol O-acyltransferase 2 (MOGAT2, MGAT2, K14457); 2-acylglycerol O-acyltransferase 1 (MOGAT1, MGAT1, K14458); DGAT1/2-independent enzyme synthesizing storage lipids (TMEM68, DIESL, K29025). Genes: human MOGAT3, MOGAT2, MOGAT1, TMEM68; budding yeast DGA1.
  Glycerol <=> Glycerone. Reaction R01034: Glycerol + NAD+ <=> Glycerone + NADH + H+ [EC 1.1.1.6]. Catalysed by glycerol dehydrogenase (gldA, K00005); glycerol dehydrogenase (golD, K22251). Genes: E. coli gldA.
  Glycerone => Glycerone phosphate. Reaction R01011: ATP + Glycerone <=> ADP + Glycerone phosphate [EC 2.7.1.29]. Catalysed by triose/dihydroxyacetone kinase / FAD-AMP lyase (cyclizing) (DAK, TKFC, K00863); glycerone kinase (dhaK, K28825). Genes: human TKFC; budding yeast DAK2, DAK1; Arabidopsis AT1G48430.
  Glycerone => Glycerone phosphate. Reaction R01012: Phosphoenolpyruvate + Glycerone <=> Pyruvate + Glycerone phosphate [EC 2.7.1.121]. Catalysed by phosphoenolpyruvate---glycerone phosphotransferase subunit DhaK (dhaK, K05878); phosphoenolpyruvate---glycerone phosphotransferase subunit DhaL (dhaL, K05879); phosphoenolpyruvate---glycerone phosphotransferase subunit DhaM (dhaM, K05881). Genes: E. coli dhaK, dhaL, dhaM.
  Glycerol <=> D-Glyceraldehyde. Reaction R01036: Glycerol + NAD+ <=> D-Glyceraldehyde + NADH + H+ [EC 1.1.1.21, 1.1.1.72]. Catalysed by aldehyde reductase (AKR1B, K00011). Genes: human AKR1B1, AKR1B15, AKR1B10.
  D-Glyceraldehyde <=> D-Glycerate. Reaction R01752: D-Glyceraldehyde + NAD+ + H2O <=> D-Glycerate + NADH + H+ [EC 1.2.1.3]. Catalysed by aldehyde dehydrogenase (NAD+) (ALDH, K00128); aldehyde dehydrogenase family 9 member A1 (ALDH9A1, K00149); aldehyde dehydrogenase family 7 member A1 (ALDH7A1, K14085). Genes: human ALDH2, ALDH1B1, ALDH3A2, ALDH9A1, ALDH7A1; budding yeast ALD5, HFD1, ALD3, ALD2, ALD4, ALD6; Arabidopsis ALDH2B7, ALDH3H1, ALDH2B4, ALDH22A1, ALDH3I1, ALDH3F1, ALDH7B4.
  D-Glycerate => 3-Phospho-D-glycerate. Reaction R01514: ATP + D-Glycerate <=> ADP + 3-Phospho-D-glycerate [EC 2.7.1.31]. Catalysed by D-glycerate 3-kinase (GLYK, K15918). Genes: budding yeast TDA10; Arabidopsis AT1G80380.
  D-Glycerate => 2-Phospho-D-glycerate. Reaction R08572: D-Glycerate + ATP <=> 2-Phospho-D-glycerate + ADP [EC 2.7.1.165]. Catalysed by glycerate 2-kinase (glxK, garK, K00865); glycerate 2-kinase (gck, gckA, K11529). Genes: human GLYCTK; E. coli glxK, garK.
  Glycerol <=> Glycerone. Reaction R01039: Glycerol + NADP+ <=> Glycerone + NADPH + H+ [EC 1.1.1.156]. Catalysed by glycerol 2-dehydrogenase (NADP+) (GCY1, K18097). Genes: budding yeast GCY1.
  Glycerol <=> D-Glyceraldehyde. Reaction R01041: Glycerol + NADP+ <=> D-Glyceraldehyde + NADPH + H+ [EC 1.1.1.2, 1.1.1.21, 1.1.1.372, 1.1.1.72]. Catalysed by alcohol dehydrogenase (NADP+) (AKR1A1, adh, K00002); aldehyde reductase (AKR1B, K00011); alcohol dehydrogenase (NADP+) (yahK, K13979). Genes: human AKR1A1, AKR1B1, AKR1B15, AKR1B10; budding yeast ADH7, ADH6; Arabidopsis AKR4C10, AT5G01670; E. coli yahK.
  Glycerol => 3-Hydroxypropanal. Reaction R01047: Glycerol <=> 3-Hydroxypropanal + H2O [EC 4.2.1.30]. Catalysed by glycerol dehydratase large subunit (dhaB, K06120); glycerol dehydratase medium subunit (dhbC, K06121); glycerol dehydratase small subunit (dhbE, K06122).
  3-Hydroxypropanal => Propane-1,3-diol. Reaction R03119: Propane-1,3-diol + NAD+ <=> 3-Hydroxypropanal + NADH + H+ [EC 1.1.1.202]. Catalysed by 1,3-propanediol dehydrogenase (dhaT, K00086).
  Acyl-[acyl-carrier protein] => Acyl phosphate. Reaction R12240: Acyl-[acyl-carrier protein] + Orthophosphate <=> Acyl phosphate + Acyl-carrier protein [EC 2.3.1.274]. Catalysed by phosphate acyltransferase (plsX, K03621). Genes: E. coli plsX.

## Other orthologs on the map
  D-sorbitol/glycerol dehydrogenase (acceptor) large subunit (sldA, K08261) [EC 1.1.99.21, 1.1.99.22]
  D-sorbitol/glycerol dehydrogenase (acceptor) small subunit (sldB, K28751) [EC 1.1.99.21, 1.1.99.22]
  1,2-diacylglycerol 3-galactosyl/glucosyltransferase (K29114) [EC 2.4.1.-]

## Other compounds on the map
  Acyl-CoA (C00040)

This pathway is Glycerolipid metabolism.
KEGG reference pathway map00561
Class: Metabolism > Lipid metabolism

## Modules
  Acylglycerol degradation (M00098)
  Triacylglycerol biosynthesis (M00089)
  Sulfoquinovosyldiacylglycerol (SQDG) biosynthesis, glucose-1P => SQDG (M01048)

## Related pathways
  Glycolysis / Gluconeogenesis (map00010)
  Fatty acid degradation (map00071)
  Glycerophospholipid metabolism (map00564)

## Cross-references
  GO: 0046486

## References
  Norbeck J et al. Purification and characterization of two isoenzymes of DL-glycerol-3-phosphatase from Saccharomyces cerevisiae. Identification of the corresponding GPP1 and GPP2 genes and evidence for osmotic regulation of Gpp2p expression by the osmosensing mitogen-activated protein kinase signal transduction pathway. J Biol Chem 271:13875-81 (1996) PMID:8662716
  Karlsson OP et al. Lipid dependence and basic kinetics of the purified 1,2-diacylglycerol 3-glucosyltransferase from membranes of Acholeplasma laidlawii. J Biol Chem 272:929-36 (1997) PMID:8995384
  Berg S et al. Sequence properties of the 1,2-diacylglycerol 3-glucosyltransferase from Acholeplasma laidlawii membranes. Recognition of a large group of lipid glycosyltransferases in eubacteria and archaea. J Biol Chem 276:22056-63 (2001) doi:10.1074/jbc.M102576200
  PubMed ids linked to this entry: 11294844, 8662716, 8995384
